Organism: Homo sapiens
Category: Drug Action

Compounds and other labels in the diagram:
Pyridoxine

Pathway: Pyridoxine Drug Metabolism Action Pathway (SMP0142632, PW144300)